Cannonical pro-fibrotic TGFB signaling is initiated by the binding of active TGFB to TGFB receptors
Deconstructing fibrosis research: do pro-fibrotic signals point the way for chronic dermal wound regeneration?. Christopher G. Elliott, et al. J Cell Commun Signal. 2011 Dec;5(4):301-315. PMC3245760, Fig. 2

Cannonical pro-fibrotic TGFβ signaling is initiated by the binding of active TGFβ to TGFβ receptors. Type I receptors phosphorylate receptor-Smads 2 and 3, which associate with Smad4 and translocate to the nucleus. In the nucleus the Smad complex interacts with Smad binding elements, promoting gene expression. Among the many genes influenced by TGFβ signaling are collagens I and III, α-SMA, fibronectin, TIMPs and periostin. Additionally, increased Smad7 expression creates a negative feedback loop, limiting pathway activation. The pro-fibrotic roles of periostin are summarized here. Via interactions with the ECM and BMP-1, periostin facilitates collagen crosslinking through activation of lysyl oxidase. Periostin’s influences on cell behaviours include altered proliferation, migration and adhesion. Recent evidence suggests that periostin plays a role in liberation of TGFβ from the latency-associated proteins in an MMP-2/9 dependent manner

Candidate Homo sapiens genes, from OCR of the figure and alias matching: SMAD5, SMAD4, SMAD1, BMP1, TGFB3, SMAD3, POSTN, SMAD7, MMP2, SMAD2, TGFB1, SMAD6, TGFB2, SMAD9
